Pathway figure: Genes identified as part of the significant Para-ICA networks highlighted on a KEGG Alzheimer’s pathway diagram derived from the DAVID functional association tool
Paper: A large scale multivariate parallel ICA method reveals novel imaging-genetic relationships for Alzheimer’s Disease in the ADNI cohort. Shashwath A Meda, et al. Neuroimage. 2012 Apr 15;60(3):1608-1621. PMC3312985, F4
Candidate Homo sapiens genes, from OCR of the figure and alias matching: AFP, NCSTN, IDE, LPL, BAD, FADD, CASP3, BID, CA1, SNCA, PC, MT-ATP6, TES

Caption: Genes identified as part of the significant Para-ICA networks highlighted on a KEGG Alzheimer’s pathway diagram derived from the DAVID functional association tool. Genes identified using red stars occurred in 1 or more of our 4 gene networks. Genes indicated in red text are the primary genes identified to date responsible for the early form of AD (PSEN, APP) or account for a major proportion of LOAD risk (APOE).
